KU-32 compound
Mus musculus, Comparative Toxicogenomics Database, MeSH C581040

Interactions in context:
- benzyloxycarbonylleucyl-leucyl-leucine aldehyde inhibits the reaction [KU-32 compound inhibits the reaction [NRG1 protein results in increased expression of and results in increased phosphorylation of JUN protein]] (PMID 23240583)
- KU-32 compound inhibits the reaction [NRG1 protein results in increased expression of and results in increased phosphorylation of JUN protein] (PMID 23240583)
- KU-32 compound inhibits the reaction [NRG1 protein results in decreased expression of MPZ protein] (PMID 23240583)

Effects on cell and tissue processes:
- HSPA1A protein affects the reaction [KU-32 compound inhibits the reaction [NRG1 protein results in decreased myelination]], in Ganglia, Spinal, Cells, Cultured (PMID 20711301, 23240583)
- HSPA1B protein affects the reaction [KU-32 compound inhibits the reaction [NRG1 protein results in decreased myelination]], in Ganglia, Spinal, Cells, Cultured (PMID 20711301, 23240583)
- KU-32 compound inhibits the reaction [NRG1 protein results in decreased myelination], in Ganglia, Spinal, Cells, Cultured (PMID 20711301, 23240583)
- HSPA1A protein affects the reaction [KU-32 compound inhibits the reaction [Streptozocin affects transmission of nerve impulse]], in Motor Neurons (PMID 20711301)
- HSPA1A protein affects the reaction [KU-32 compound inhibits the reaction [Streptozocin results in decreased transmission of nerve impulse]], in Sensory Receptor Cells (PMID 24263156)
- HSPA1B protein affects the reaction [KU-32 compound inhibits the reaction [Streptozocin affects transmission of nerve impulse]], in Motor Neurons (PMID 20711301)
- HSPA1B protein affects the reaction [KU-32 compound inhibits the reaction [Streptozocin results in decreased transmission of nerve impulse]], in Sensory Receptor Cells (PMID 24263156)
- KU-32 compound inhibits the reaction [Glucose affects transmission of nerve impulse], in Foot (PMID 22465570)
- KU-32 compound inhibits the reaction [Streptozocin affects transmission of nerve impulse], in Motor Neurons (PMID 20711301)
- KU-32 compound inhibits the reaction [Streptozocin results in decreased transmission of nerve impulse], in Sensory Receptor Cells (PMID 24263156)
